# Nicotinamide riboside kinase 1 (NMRK1, UniProt F1N5H1)

Organism: not recorded

## Reactions catalysed
Nicotinate D-ribonucleoside + Adenosine triphosphate => Nicotinic acid mononucleotide + Adenosine diphosphate